PERK regulated gene expression
Signed pathway graph from Reactome. Organism: Homo sapiens.
Genes (3): ATF4, EIF2AK3, EIF2S1

ATP activates or gives rise to (+) EIF2S1; ADP
EIF2S1 activates or gives rise to (+) EIF2S1; ADP
EIF2S1 activates transcription of (+) ATF4
UniProt:Q9NZJ5 EIF2AK3 is released or formed from PERK:BiP Heterodimer
PERK Homodimer is a complex of UniProt:Q9NZJ5 EIF2AK3
PERK Homodimer activates or gives rise to (+) ADP
BiP:unfolded protein complex is a complex of PERK:BiP Heterodimer